Organism: Mus musculus
Source: UbiBrowser, known E3 ligase substrates

Substrates (1):
- Nfkbia (nuclear factor of kappa light polypeptide gene enhancer in B cells inhibitor, alpha): PMID 29704259

E3 family: RING
E3 ubiquitin ligase: Trpc4ap (transient receptor potential cation channel, subfamily C, member 4 associated protein)
